Glycogen debranching enzyme (gene AGL, UniProt P35573, HMDBP00367); also called 4-alpha-glucanotransferase, Amylo-1,6-glucosidase, Amylo-alpha-1,6-glucosidase, Dextrin 6-alpha-D-glucosidase, Glycogen debrancher, Oligo-1,4-1,4-glucantransferase

Organism: Homo sapiens
Type: enzyme
EC: 2.4.1.25, 3.2.1.33
Location: Cytoplasm
General function: Involved in catalytic activity
Specific function: Multifunctional enzyme acting as 1,4-alpha-D-glucan:1,4-alpha-D-glucan 4-alpha-D-glycosyltransferase and amylo-1,6-glucosidase in glycogen degradation.
Domains: GDE_C (PF06202)

Reactions:
Starch + Water = Amylose + alpha-D-Glucose (experimental data; R02109)
reaction R05196 (experimental data)

Pathways:
Glycogen synthetase deficiency (SMP00552); Glycogenosis, Type III. Cori disease, Debrancher glycogenosis (SMP00553); Glycogenosis, Type IV. Amylopectinosis, Anderson disease (SMP00554); Glycogenosis, Type VI. Hers disease (SMP00555); Mucopolysaccharidosis VI. Sly syndrome (SMP00556); Starch and sucrose metabolism (map00500); Starch and Sucrose Metabolism (SMP00058); Sucrase-isomaltase deficiency (SMP00557)

Associated metabolites:
Amylose; alpha-D-Glucose; Glycogen; D-Maltose; D-Glucose; Water; Dextrin

Gene Ontology:
Biological process: small molecule metabolic process; response to nutrient; response to glucocorticoid stimulus; glycogen biosynthetic process; glucose metabolic process; glycogen catabolic process
Cellular component: cytosol; nucleus; sarcoplasmic reticulum; inclusion body; isoamylase complex
Function: ion binding; cation binding; binding; catalytic activity; 4-alpha-glucanotransferase activity; glycogen debranching enzyme activity; amylo-alpha-1,6-glucosidase activity
Molecular function: cation binding; polysaccharide binding; 4-alpha-glucanotransferase activity; amylo-alpha-1,6-glucosidase activity
Process: metabolic process; primary metabolic process; carbohydrate metabolic process; small molecule metabolic process; alcohol metabolic process; monosaccharide metabolic process; hexose metabolic process; glucose metabolic process; glycogen metabolic process; glycogen biosynthetic process

References:
PMID 15489334, PMID 16710414, PMID 18083107, PMID 1374391, PMID 8954797, PMID 9332391, PMID 10982190, PMID 17908927, PMID 10571954